Ortholog: stage V sporulation protein M
KEGG ortholog K06414
Symbol: spoVM

Functional classification:
- KEGG Orthology (KO) > Not Included in Pathway or Brite > Unclassified: signaling and cellular processes > Cell growth

Genes in model organisms:
- Bacillus subtilis subsp. subtilis 168: spoVM

References:
- Levin PA et al. An unusually small gene required for sporulation by Bacillus subtilis. Mol Microbiol 9:761-71 (1993) PMID:8231808
- Cutting S et al. SpoVM, a small protein essential to development in Bacillus subtilis, interacts with the ATP-dependent protease FtsH. J Bacteriol 179:5534-42 (1997) PMID:9287010
